6-phosphogluconic acid
Rattus norvegicus, Comparative Toxicogenomics Database, MeSH C008884

Effects on cell and tissue processes:
- [Trichloroethylene affects D-gluconate metabolic process] which results in decreased abundance of 6-phosphogluconic acid, in Amniotic Fluid (PMID 35301063)
